enviPath rule 1-Carboxy-1,2-dihydroxy-2-hydrobenzenoid > Catechol derivative: [H][#8:10][C@@:2]1([H])[#6:3]=,:[#6:4]-,:[#6:5]=,:[#6:6][C@:1]1([#8:11][H])[#6](-[#8-])=O>>[H][#8:10]-[#6:2]-1=[#6:1](-[#8:11][H])-[#6:6]=[#6:5]-[#6:4]=[#6:3]-1

[H][#8:10][C@@:2]1([H])[#6:3]=,:[#6:4]-,:[#6:5]=,:[#6:6][C@:1]1([#8:11][H])[#6](-[#8-])=O
[H][#8:10]-[#6:2]-1=[#6:1](-[#8:11][H])-[#6:6]=[#6:5]-[#6:4]=[#6:3]-1